Triacylated phosphatidyl-myo-inositol tetramannoside
KEGG glycan G13104
Also called: Ac1PIM4; (Man)4 (acyl)1 (Ino-P)1

## Properties
Composition: (Man)4 (acyl)1 (Ino-P)1

## Pathways
Lipoarabinomannan (LAM) biosynthesis (map00571)
Metabolic pathways (map01100)

## References
Morita YS et al. Biosynthesis of mycobacterial phosphatidylinositol mannosides. Biochem J 378:589-97 (2004) PMID:14627436
